Category: Radiating pain
Organism: Homo sapiens
Source: DisGeNet, disease

Members (49):
- ADM, AKT1, ALB, AQP1, AVP, BDKRB1, BDKRB2, CACNA2D1, CNR1, COMT, CRH, CSF2, CSF3, DISC1, DRD2, EDN1, GCH1, GRIN1, HCRT, HGF, HOXD1, HRH1, HTR1A, HTR3B, HTR7, IFNA2, IL1RN, IL2, KNG1, NPPA, NPPB, NPR1, NRG1, NTSR1, OPRK1, OXT, PDYN, PENK, PLCB1, PNOC, POMC, PROKR1, SLC9A1, TAC1, TNF, TRH, TRPA1, TRPV1, VIP